PTPN21 (Homo sapiens): relations recorded in Comparative Toxicogenomics Database
Pathway Commons computed the links between genes from records about chemicals. Many just mean that two genes share a chemical or a treatment in the cited papers.

PTPN21 has its expression controlled by NOG [PMID 27188386]; TGFB1 [PMID 30165855].
PTPN21 has its state changed by AQP7 [PMID 11972053, 32406909]; AQP9 [PMID 11972053, 19341753, 32406909]; AS3MT [PMID 28537708, 32406909]; CTSL [PMID 23968587, 32406909]; GSTO1 [PMID 16930657, 32406909]; PNP [PMID 12928150, 19248796, 32406909]; SLCO1B1 [PMID 16479312, 32406909].
PTPN21 is affected by 17beta-estradiol [PMID 19167446, 30165855]; 17beta-hydroxy-5alpha-androstan-3-one [PMID 29581250]; 2,3,7,8-tetrachlorodibenzodioxine [PMID 11752688, 21296121, 30398377]; Aflatoxin B2 alpha [PMID 30157460]; Arsenic Trioxide [PMID 25258189]; CGP 52608 [PMID 28238834]; Enterolactone [PMID 19167446]; FR900359 [PMID 37730182]; N(alpha)-methyl-L-tryptophan [PMID 31054353]; N-methyl-4-phenylpyridinium; Resveratrol [PMID 19167446]; U0126 [PMID 12710931]; aflatoxin B1 [PMID 27153756]; aristolochic acid A [PMID 33212167]; arsenite(3-) [PMID 32406909]; benzo[a]pyrene [PMID 26238291, 27901495]; bisphenol A [PMID 31601247]; butanal [PMID 26079696]; caffeine [PMID 35688186]; calcitriol [PMID 21592394]; cisplatin [PMID 27392435]; copper(II) sulfate [PMID 19549813]; coumestrol [PMID 19167446]; cyclosporin A [PMID 25562108]; dorsomorphin [PMID 27188386].
PTPN21 is affected by doxorubicin [PMID 19277126, 29803840]; entinostat [PMID 26272509, 27188386]; fulvestrant [PMID 31601247]; methotrexate [PMID 24449571]; phenobarbital [PMID 19159669]; potassium chromate [PMID 22714537]; silicon dioxide [PMID 25351596]; sodium arsenite [PMID 34032870]; sunitinib [PMID 31533062]; testosterone [PMID 21592394]; valproic acid [PMID 23179753, 25979313, 26272509, 27188386].
PTPN21 is in a complex with G3BP1; RORA.